RAD54L2
Organism: Homo sapiens
Identifier: Q9Y4B4
Protein name: Helicase ARIP4

Regulation collected from pathway and interaction resources:
- ATM (Serine-protein kinase ATM) acts on RAD54L2 [SPIKE; PMID 17525332]
- AR (Androgen receptor) regulates transcription of RAD54L2 [HTRIdb; PMID 20610535]
- Binding partners, no direction known: AR [Cui2007, HINT, HPRD, Lit-BM-17, NetPath, SPIKE, Wang; PMID 16212558, 19692572, 10961928, 12058073, 11923464]; ATN1 [HPRD, SPIKE; PMID 16713569, 17145710]; ATXN1 [HPRD, SPIKE; PMID 16713569, 17145710]; SQSTM1 [HINT, Lit-BM-17; PMID 20562859, 26412716]; SUMO1 [HINT, IntAct; PMID 16212558, 25416956, 32296183]

Intercellular roles and location: intracellular
NetPath pathways: Androgen receptor (AR)